MNXR176632: RXN-13237.c

Reaction: 2 a reduced two electron carrier (MNXM36) + Antibiotic JI-20A (MNXM42250) = gentamicin C1a (MNXM736476) + 2 Acceptor (MNXM8975) + 2 H2O (WATER)
Not balanced or not checked.
Compounds:
- a reduced two electron carrier (MNXM36; metacycM:Donor-H2), H4*, charge 0, SMILES [H][*]([H])([H])[H]
- Antibiotic JI-20A (MNXM42250; chebi:81281), C19H39N5O9, charge 0, SMILES CN[C@@H]1[C@@H](O)[C@@H](O[C@@H]2[C@@H](O)[C@H](O[C@H]3O[C@H](CN)[C@@H](O)[C@H](O)[C@H]3N)[C@@H](N)C[C@H]2N)OC[C@]1(C)O
- gentamicin C1a (MNXM736476; chebi:58530), C19H44N5O7, charge 5, SMILES C[NH2+][C@@H]1[C@@H](O)[C@@H](O[C@@H]2[C@@H](O)[C@H](O[C@H]3O[C@H](C[NH3+])CC[C@H]3[NH3+])[C@@H]([NH3+])C[C@H]2[NH3+])OC[C@]1(C)O
- Acceptor (MNXM8975; keggC:C00028)
- H2O (WATER; mnx:WATER), H2O, charge 0, SMILES [H]O[H]

The same reaction in each source database:
- ModelSEED rxn23491 (RXN-13237.c): JI-20A + 2 Donor-H2 = 2 H2O + Gentamicin C1a + 2 Acceptor
